Organism: Homo sapiens
Source: CORUM
Cell line: HEK293 cells; T47D cells
Purification: two hybrid; coimmunoprecipitation; gst pull down
Reference: PMID 15668243

Subunits (2):
- SFPQ (splicing factor proline and glutamine rich): Splicing factor, proline- and glutamine-rich
- PGR (progesterone receptor): Progesterone receptor

Complex: PGR-SFPQ complex
SFPQ (PSF) inhibits the transcriptional activity of the progesterone receptor (PGR) by mechanisms that involve interference with PGR binding to the PRE (progesterone response element) and degradation of the PGR protein through the proteasomal pathway. Formation of the PGR-SFPQ complex is progesterone-independent.
Synonyms: PGR-PSF complex
Functions: nucleus; regulation of DNA-templated transcription
